Gene cluster studied by experiment.
Organism: Clostridium cellulovorans 743B
Genome: CP002160.1    , 731364-737408
Loci: Clocel_0589-0592
Evidence: liquid chromatography and mass spectrometry, differential gene expression
PMID: 26020016

Genes in order:

Clocel_0589, 1-2310 (+): CAZyme, GH95
Clocel_0590, 2413-3732 (+): xylose isomerase
Clocel_0591, 3892-4539 (+): transaldolase
Clocel_0592, 4555-6045 (+): xylulokinase

The entry described above is xylan degradation locus of Clostridium cellulovorans 743B (PUL0598).